SNX3 (sorting nexin 3)
Signalling relations curated in SPIKE. Organism: Homo sapiens.

- Interacts with: GRB2 [PMID 17474147]; ATG5 (Y2H) [PMID 17145710]; FYN [PMID 17474147]; VHL (Y2H) [PMID 17145710]; STX11 (IP) [PMID 16169070]; EPB41 (Y2H) [PMID 17145710]; NCK1 [PMID 17474147]; IKBKE (Y2H) [PMID 17145710]; ABL1 [PMID 17474147]; MCC (Y2H) [PMID 17145710]; HLA-B (Y2H) [PMID 17145710]; CRK [PMID 17474147]; SRC [PMID 17474147]